MNXR187551: reaction in the MetaNetX namespace

Reaction: L-1-PHOSPHATIDYL-ETHANOLAMINE (MNXM1108119) + alpha-Kdo-(2->4)-alpha-Kdo-(2->6)-lipid A (E. coli) (MNXM730505) = DIACYLGLYCEROL (MNXM1108365) + 7-O-[2-aminoethoxy(hydroxy)phosphoryl]-alpha-D-Kdo-(2->4)-alpha-D-Kdo-(2->6)-lipid A (MNXM731247)
Mass and charge balanced.
Compounds:
- L-1-PHOSPHATIDYL-ETHANOLAMINE (MNXM1108119; seedM:cpd27339), C7H12NO8P*2, charge 0, SMILES [*]C(=O)OC[C@H](COP(=O)([O-])OCC[NH3+])OC([*])=O
- alpha-Kdo-(2->4)-alpha-Kdo-(2->6)-lipid A (E. coli) (MNXM730505; chebi:58540), C110H196N2O39P2, charge -6, SMILES CCCCCCCCCCCCCC(=O)O[C@H](CCCCCCCCCCC)CC(=O)O[C@@H]1[C@@H](NC(=O)C[C@@H](CCCCCCCCCCC)OC(=O)CCCCCCCCCCC)[C@H](OC[C@H]2O[C@H](OP(=O)([O-])[O-])[C@H](NC(=O)C[C@H](O)CCCCCCCCCCC)[C@@H](OC(=O)C[C@H](O)CCCCCCCCCCC)[C@@H]2O)O[C@H](CO[C@]2(C(=O)[O-])C[C@@H](O[C@]3(C(=O)[O-])C[C@@H](O)[C@@H](O)[C@@H]([C@H](O)CO)O3)[C@@H](O)[C@@H]([C@H](O)CO)O2)[C@H]1OP(=O)([O-])[O-]
- DIACYLGLYCEROL (MNXM1108365; seedM:cpd26855), C5H6O5*2, charge 0, SMILES [*]C(=O)OCC(CO)OC([*])=O
- 7-O-[2-aminoethoxy(hydroxy)phosphoryl]-alpha-D-Kdo-(2->4)-alpha-D-Kdo-(2->6)-lipid A (MNXM731247; metacycM:CPD-11653), C112H202N3O42P3, charge -6, SMILES CCCCCCCCCCCCCC(=O)O[C@H](CCCCCCCCCCC)CC(=O)O[C@@H]1[C@@H](NC(=O)C[C@@H](CCCCCCCCCCC)OC(=O)CCCCCCCCCCC)[C@H](OC[C@H]2O[C@H](OP(=O)([O-])[O-])[C@H](NC(=O)C[C@H](O)CCCCCCCCCCC)[C@@H](OC(=O)C[C@H](O)CCCCCCCCCCC)[C@@H]2O)O[C@H](CO[C@@]2(C(=O)[O-])C[C@@H](O[C@]3(C(=O)[O-])C[C@@H](O)[C@@H](O)[C@@H]([C@@H](CO)OP(=O)([O-])OCC[NH3+])O3)[C@@H](O)[C@@H]([C@H](O)CO)O2)[C@H]1OP(=O)([O-])[O-]

The same reaction in each source database:
- ModelSEED rxn47625: kdo2-lipid a + L-1-PHOSPHATIDYL-ETHANOLAMINE = phosphoethanolamine KDO(2)-lipid (A) + DIACYLGLYCEROL
